Organism: Arabidopsis thaliana
EC: 4.4.1.11

## Reactions catalysed
L-Methionine => Hydrogen Ion + Methanethiol +  (2Z)-2-aminobut-2-enoate

## Function
Catalyzes the degradation of L-methionine to alpha-ketobutyrate, methanethiol and ammonia. Exhibits a high activity toward L-methionine, L-ethionine, L-homocysteine and seleno-L-methionine, but not L-cysteine. Involved in an alternative cysteine biosynthesis pathway to the reverse trans-sulfuration pathway (methionine->homocysteine->cystathionine->cysteine) in which methanethiol is an intermediate. Mediates also an alternative isoleucine biosynthesis pathway in which 2-ketobutyrate is an intermediate.

Enzyme or complex: Methionine gamma-lyase (MGL, UniProt Q9SGU9)